An alternative menaquinone biosynthetic pathway (the futalosine pathway)
Diversity of the Early Step of the Futalosine Pathway  . Chisato Arakawa, et al. Antimicrob Agents Chemother. 2011 Feb;55(2):913-916. PMC3028782, F1

An alternative menaquinone biosynthetic pathway (the futalosine pathway). In A. cellulolyticus and S. coelicolor, dehypoxanthinyl futalosine (DHFL) was perhaps formed from aminodeoxyfutalosine (AFL) via futalosine (FL). In contrast, AFL was directly converted into DHFL by MqnB in H. pylori.
